# PAK6
Organism: Homo sapiens
Modification: phosphorylation
Protein name: Serine/threonine-protein kinase PAK 6

Substrates and sites (the sources may list a subunit or partner of the modifying enzyme):
AIFM1: Thr281 [REACH, SIGNOR, Sparser; PMID 33867848]
AR: Ser579 [PhosphoSite, REACH, SIGNOR, Sparser; PMID 23132866, 24204982, 25152898, 28007610, 30217566]
CTBP1: Ser100 [PhosphoSite]; Ser158 [PhosphoSite]
CTBP2: Ser164 [PhosphoSite]
GATA1: Ser161 [REACH, SIGNOR, Sparser; PMID 25726523, 28007610, 33867848]; Ser187 [REACH, SIGNOR, Sparser; PMID 25726523, 28007610]
ITGB1BP1: Ser10 [PhosphoSite]
LIMK1: Thr508 [PhosphoSite, REACH, RLIMS-P, SIGNOR, Sparser; PMID 25714010, 26375402, 28007610]
MDM2: Thr158 [PhosphoSite, REACH, SIGNOR, Sparser; PMID 23132866, 28007610]; Ser186 [PhosphoSite, REACH, SIGNOR, Sparser; PMID 23132866, 28007610]
PACSIN1: Ser346 [PhosphoSite, SIGNOR; PMID 22371566]
RAF1: Ser338 [REACH, SIGNOR, Sparser; PMID 18465753, 19165420, 23162742, 25632266, 32383357]
SLC25A5: Thr107 [REACH, SIGNOR, Sparser; PMID 32194820, 33585187]